Target: succinate receptor
Class: G protein-coupled receptor
Family: Succinate receptor
Genes: human SUCNR1; mouse Sucnr1; rat Sucnr1

Ligands:
Endogenous: succinic acid (agonist, full agonist; pEC50 3.1-4.7; human; PMID 15141213, 23396314)
(S)-chlorosuccinic acid (agonist, full agonist; pEC50 4.1; human; PMID 28160606)
cis-1,2-cyclopropanedicarboxylic acid (agonist, full agonist; pEC50 4.3; human; PMID 28160606)
cis-epoxysuccinic acid (agonist, full agonist; pEC50 5.6; human; PMID 28160606)
cis-epoxysuccinic acid (agonist, full agonist; pEC50 5.8; human; PMID 29157600)
compound 130 [PMID: 29157600] (agonist, partial agonist; pEC50 5.7; human; PMID 29157600)
compound 31 [PMID: 29968758] (agonist, partial agonist; pEC50 7.6; human; PMID 29968758)
maleic acid (agonist; pEC50 3.9-4.2; human; PMID 15141213, 28160606, 26386312)
methylmalonic acid (agonist, full agonist; pEC50 3.8; human; PMID 28160606)
methylmalonic acid (agonist, full agonist; pEC50 3.5; human; PMID 15141213)
NF-56-EJ40 (antagonist; pKd 7.5; human; PMID 31645725)
NF-56-EJ40 (antagonist; pKi 7.8; human; PMID 31645725)
compound 4c [PMID: 21571530] (antagonist; pIC50 7.5; human; PMID 21571530)
compound 5g [PMID: 21571530] (antagonist; pIC50 6.9; rat; PMID 21571530)
compound 5g [PMID: 21571530] (antagonist; pIC50 7.5; human; PMID 21571530)
compound 7e [PMID: 21571530] (antagonist; pIC50 6.7; human; PMID 21571530)